Relations of Homo sapiens ST3GAL3 in Comparative Toxicogenomics Database, through Pathway Commons
Pathway Commons computed the links between genes from records about chemicals. Many just mean that two genes share a chemical or a treatment in the cited papers.

ST3GAL3 has its expression controlled by NOG [PMID 27188386].
ST3GAL3 has its state changed by AQP7 [PMID 11972053, 32406909]; AQP9 [PMID 11972053, 19341753, 32406909]; AS3MT [PMID 28537708, 32406909]; CTSL [PMID 23968587, 32406909]; GSTO1 [PMID 16930657, 32406909]; PNP [PMID 12928150, 19248796, 32406909]; SLCO1B1 [PMID 16479312, 32406909].
ST3GAL3 is affected by Arsenic [PMID 25304211]; CGP 52608 [PMID 28238834]; N(alpha)-methyl-L-tryptophan [PMID 31054353]; acrolein [PMID 32699268]; all-trans-retinoic acid [PMID 18052213]; alpha-pinene [PMID 32699268]; aristolochic acid A [PMID 33212167]; arsenite(3-) [PMID 32406909]; benzene-1,2,4-triol [PMID 23776099]; benzo[a]pyrene [PMID 19770486, 22228805, 27901495, 32234424]; bis(2-ethylhexyl) phthalate [PMID 31163220]; butanal [PMID 26079696]; cisplatin [PMID 27392435]; dorsomorphin [PMID 27188386]; doxorubicin [PMID 19277126, 29803840]; formaldehyde [PMID 27905399]; hydrogen peroxide [PMID 18951874]; hydroquinone [PMID 23776099]; lithocholic acid [PMID 21224350]; nickel atom [PMID 25583101]; ozone [PMID 32699268]; paracetamol [PMID 22230336, 33387578]; polychlorobiphenyl [PMID 21334430]; propanal [PMID 26079696]; silicon dioxide [PMID 25895662].
ST3GAL3 is affected by sunitinib [PMID 31533062]; theophylline [PMID 18951874]; valproic acid [PMID 26272509, 27188386, 28001369, 29154799]; volatile organic compound [PMID 32699268].
ST3GAL3 is in a complex with G3BP1; RORA.